SUCNR1: pathway-derived functional interactions
Reactome functional interaction network. Organism: Homo sapiens.

SUCNR1 is functionally linked, without direction, to [same complex, shared input] GNAI1, GNAI2, GNAI3, GNAT3, GNB1, GNG2.
SUCNR1 is inhibited by (-) [inhibition] GPSM1, GPSM3.